A KEGG ortholog group

## Functional classification
- KEGG Orthology (KO) > Not Included in Pathway or Brite > Poorly characterized > Function unknown

The ortholog described above: uncharacterized protein
KEGG ortholog K09795

## Cross-references
- COG: COG2845
